Organism: Homo sapiens
Source: PhosphoSitePlus regulatory sites

Modified sites with a known effect (2):
- K125 ubiquitylation: RVSWQDLkDFMRQAG | domain RRM_1 | function: protein degradation | PMID 29942010
- K125 acetylation: RVSWQDLkDFMRQAG | function: protein stabilization; molecular association, regulation; ubiquitination | process: carcinogenesis, induced; RNA splicing, induced; apoptosis, inhibited | protein binding: SMURF1 (disrupted) | PMID 29942010

Protein: SRSF5 (serine and arginine rich splicing factor 5)
Protein type: RNA processing; RNA-binding; Spliceosome
UniProt: Q13243
